SOCS5: innate immunity interactions
Curated in InnateDB. Organism: Homo sapiens.

- APP physically associates with SOCS5 (physical association). protein array, PMID 21832049